Heme O biosynthesis in Pseudomonas paraeruginosa (strain DSM 24068 / PA7) (Pseudomonas aeruginosa (strain PA7))

Class: Porphyrin-containing compound metabolism

Sub-pathway: heme O from protoheme
Step 1 of 1: Protoheme IX farnesyltransferase 1, gene cyoE1 (PSPA7_0188), UniProt A6UXP9, EC 2.5.1.141
  heme b + (2E,6E)-farnesyl diphosphate + H2O = Fe(II)-heme o + diphosphate [RHEA:28070]
  Location: Cell inner membrane; Multi-pass membrane protein
  Evidence for the pathway: by sequence model
Step 1 of 1: Protoheme IX farnesyltransferase 2, gene cyoE2 (PSPA7_4069), UniProt A6V8N8, EC 2.5.1.141
  heme b + (2E,6E)-farnesyl diphosphate + H2O = Fe(II)-heme o + diphosphate [RHEA:28070]
  Location: Cell inner membrane; Multi-pass membrane protein
  Function: Converts heme B (protoheme IX) to heme O by substitution of the vinyl group on carbon 2 of heme B porphyrin ring with a hydroxyethyl farnesyl side group.
  Evidence for the pathway: by sequence model
